PGBD1: innate immunity interactions
Curated in InnateDB. Organism: Homo sapiens.

ZNF396 interacts with PGBD1 (physical association). anti tag coimmunoprecipitation, epithelial cell, embryonic kidney cell line, PMID 26186194
ZNF397 interacts with PGBD1 (physical association). anti tag coimmunoprecipitation, epithelial cell, embryonic kidney cell line, PMID 26186194
ZNF434 interacts with PGBD1 (physical association). anti tag coimmunoprecipitation, epithelial cell, embryonic kidney cell line, PMID 26186194
ZSCAN1 interacts with PGBD1 (physical association). anti tag coimmunoprecipitation, epithelial cell, embryonic kidney cell line, PMID 26186194
ZSCAN20 interacts with PGBD1 (physical association). anti tag coimmunoprecipitation, epithelial cell, embryonic kidney cell line, PMID 26186194